Cyclin D associated events in G1
Signed pathway graph from Reactome. Organism: Homo sapiens.
Genes (3): CCND1, CDK4, RB1

ATP activates or gives rise to (+) Cyclin D:Cdk4/6:p21/p27; ADP
RB1 is released or formed from Rb-E2F:DP-1 complex, ATP
Cyclin D:Cdk4/6:p21/p27 is a complex of CCND1, p21/p27, ATP, CDK4
Cyclin D:Cdk4/6:p21/p27 activates or gives rise to (+) Cyclin D:Cdk4/6:p21/p27; ADP
DP-1:E2F complex is a complex of Cyclin D:Cdk4/6:p21/p27, Rb-E2F:DP-1 complex, ATP
CAK activates or gives rise to (+) ADP
ADP is released or formed from CCND1, p21/p27, CDK4, Rb-E2F:DP-1 complex, ATP